chlorogenic acid biosynthesis II

Source: MetaCyc pathway diagram

Processes:
1. 4-coumaroyl-CoA + shikimate => coenzyme A + trans-5-O-(4-coumaroyl)shikimate
   catalysed by: CcHCT; hydroxycinnamoyl-CoA: shikimate/quinate hydroxycinnamoyltransferase; shikimate O-hydroxycinnamoyl transferase; shikimate O-hydroxycinnamoyltransferase
2. O2 + NADPH + trans-5-O-(4-coumaroyl)shikimate + H+ => 5-O-caffeoylshikimate + H2O + NADP+
   catalysed by: 5-O-(4-coumaroyl)-D-quinate/shikimate 3'-hydroxylase; p-coumaroyl ester 3'-hydroxylase; C3H [endoplasmic reticulum]
3. 4-coumaroyl-CoA + L-quinate => trans-5-O-(4-coumaroyl)-D-quinate + coenzyme A
   catalysed by: hydroxycinnamoyl-CoA: shikimate/quinate hydroxycinnamoyltransferase; hydroxycinnamoyl-CoA quinate hydroxycinnamoyltransferase
4. H+ + trans-5-O-(4-coumaroyl)-D-quinate + O2 + NADPH => trans-5-O-caffeoyl-D-quinate + NADP+ + H2O
   catalysed by: p-coumaroyl ester 3'-hydroxylase; 5-O-(4-coumaroyl)-D-quinate/shikimate 3'-hydroxylase; p-coumaroyl quinate/shikimate 3'-hydroxylase; C3H [endoplasmic reticulum]

Identifier: PWY-6040
